Maternally Instigated Diapause in Aedes albopictus: Coordinating Experience and Internal State for Survival in Variable Environments
Maternally Instigated Diapause in Aedes albopictus: Coordinating Experience and Internal State for Survival in Variable Environments. In Hae Lee, et al. Front Behav Neurosci. 2022;16:778264. PMC9082357, F3

Multi-organ signaling pathways for maternally instigated diapause in female Ae. Albopictus. Environmental cues such as photoperiod and temperature are sensed by the central brain and signal the fat body using (1) ILPs (insulin-like peptides) and (2) juvenile hormone released by the corpora allata (CA). ILPs bind to insulin receptor and activate FOXO pathway. Blood nutrients are digested by the midgut and the integration of environmental cue and blood-fed status trigger the release of vitellogenin and 20E signaling to the ovaries to alter reproduction in diapause state. 20E feedback to the fat body and is likely to affect juvenile hormone biosynthesis.
